Text mining of the figure suggests these Homo sapiens genes: LBP, EGF, FN1, F2R, CD14, GNG12, GRB2, GIT1, CRK, FLNA, TRIO, RHOA, DOCK1, PXN, RP2, BAIAP2, ABI2, VCL, GSN

Caption: The “Actin Cytoskeleton Signaling” pathway highlighting differentially expressed genes of birds affected with Wooden Breast myopathy. Canonical pathways were identified and depicted by Ingenuity Pathway Analysis (IPA®) software. This pathway shows the “Actin Cytoskeleton Signaling” as related to significant differentially expressed genes in affected birds from the sample population. Genes that are highlighted in green are considered to be downregulated in affected birds. Genes that are highlighted in red are considered to be upregulated in affected birds
Paper: Characterization of a novel chicken muscle disorder through differential gene expression and pathway analysis using RNA-sequencing. Marie F Mutryn, et al. BMC Genomics. 2015;16(1):399. PMC4438523, F3
Pathway figure: “Actin Cytoskeleton Signaling” pathway highlighting differentially expressed genes of birds affected with Wooden Breast myopathy
